Organism: Escherichia coli O1:K1 / APEC

Member: Anhydro-N-acetylmuramic acid kinase, gene anmK (Ecok1_15310), UniProt A1ABI5, EC 2.7.1.170
  1,6-anhydro-N-acetyl-beta-muramate + ATP + H2O = N-acetyl-D-muramate 6-phosphate + ADP + H(+) [RHEA:24952]
  Evidence for the pathway: by sequence model
Member: N-acetylmuramic acid 6-phosphate etherase, gene murQ (Ecok1_23390), UniProt A1ADU3, EC 4.2.1.126
  N-acetyl-D-muramate 6-phosphate + H2O = N-acetyl-D-glucosamine 6-phosphate + (R)-lactate [RHEA:26410]
  Evidence for the pathway: by sequence model
Member: N-acetyl-D-glucosamine kinase, gene nagK (Ecok1_10090), UniProt A1AA13, EC 2.7.1.59
  N-acetyl-D-glucosamine + ATP = N-acetyl-D-glucosamine 6-phosphate + ADP + H(+) [RHEA:17417]
  Evidence for the pathway: by sequence model
Member: Beta-hexosaminidase, gene nagZ (Ecok1_09970), UniProt A1AA01, EC 3.2.1.52
  Hydrolysis of terminal non-reducing N-acetyl-D-hexosamine residues in N-acetyl-beta-D-hexosaminides.
  Location: Cytoplasm
  Evidence for the pathway: by sequence model

Pathway: peptidoglycan recycling (cell wall biogenesis) in Escherichia coli O1:K1 / APEC.
